Organism: Sulfitobacter sp. EE-36
Source: RegPrecise 3
Regulator type: RNA regulatory element
Size: 13 genes in 2 operons
Method: comparative genomics reconstruction; positions are relative to the first gene's start codon

Regulated operons:
Operon thiB-thiP-thiQ
  Element: ATAAGATACCTCGGG... at -135 (score 81.1)
  thiB (EE36_07818): Thiamin ABC transporter, substrate-binding component
  thiP (EE36_07813): Thiamin ABC transporter, transmembrane component
  thiQ (EE36_07808): Thiamin ABC transporter, ATPase component / Thiamine transport ATP-binding protein thiQ
Operon thiD-thiO-thiS-thiG-thiE-thiF-thiY-tenA-thiZ-thiX
  Element: CATCTATCCGTCGGG... at -169 (score 79.6)
  thiD (EE36_13848): Phosphomethylpyrimidine kinase (EC 2.7.4.7)
  thiO (EE36_13843): Glycine oxidase ThiO (EC 1.4.3.19)
  thiS (EE36_13838): Sulfur carrier protein ThiS
  thiG (EE36_13833): Thiazole biosynthesis protein ThiG
  thiE (EE36_13828): Thiamin-phosphate pyrophosphorylase (EC 2.5.1.3)
  thiF (EE36_13823): Thiamine biosynthesis protein ThiF
  thiY (EE36_13818): Hydroxymethylpyrimidine ABC transporter, substrate-binding component
  tenA (EE36_13813): Thiaminase II (EC 3.5.99.2)
  thiZ (EE36_13808): Hydroxymethylpyrimidine ABC transporter, ATPase component
  thiX (EE36_13803): Hydroxymethylpyrimidine ABC transporter, transmembrane component

Regulon: TPP regulon
Biological process: Thiamine biosynthesis
Effector: Thiamine pyrophosphate
Regulator family: RF00059
Regulog: TPP - Rhodobacterales
